Organism: Pseudoalteromonas atlantica (strain T6c / ATCC BAA-1087)

Sub-pathway: L-glutamate and succinate from L-arginine
Step 2 of 5: N-succinylarginine dihydrolase, gene astB (Patl_2357), UniProt Q15TB5, EC 3.5.3.23
  N(2)-succinyl-L-arginine + 2 H2O + 2 H(+) = N(2)-succinyl-L-ornithine + 2 NH4(+) + CO2 [RHEA:19533]
  Evidence for the pathway: by sequence model
Step 4 of 5: N-succinylglutamate 5-semialdehyde dehydrogenase, gene astD (Patl_0649), UniProt Q15Y60, EC 1.2.1.71
  N-succinyl-L-glutamate 5-semialdehyde + NAD(+) + H2O = N-succinyl-L-glutamate + NADH + 2 H(+) [RHEA:10812]
  Function: Catalyzes the NAD-dependent reduction of succinylglutamate semialdehyde into succinylglutamate.
  Evidence for the pathway: by sequence model
Step 5 of 5: Succinylglutamate desuccinylase, gene astE (Patl_2195), UniProt Q15TS5, EC 3.5.1.96
  N-succinyl-L-glutamate + H2O = L-glutamate + succinate [RHEA:15169]
  Cofactors: Zn(2+)
  Evidence for the pathway: by sequence model

Pathway: L-arginine degradation via AST pathway (amino-acid degradation) in Pseudoalteromonas atlantica (strain T6c / ATCC BAA-1087).
